# contact site A protein
KEGG ortholog K25084
Symbol: CSAA
